ITGA6-ITGB4-FYN complex

Organism: Homo sapiens

Subunits
Tyrosine-protein kinase Fyn (FYN, UniProt P06241), EC 2.7.10.2. Implicated in the control of cell growth. Plays a role in the regulation of intracellular calcium levels, with isoform 2 showing the greater ability to mobilize cytoplasmic calcium in comparison to isoform 1. Required in brain development and mature brain function with important roles in the regulation of axon growth, axon guidance, and neurite extension. Blocks axon outgrowth and attraction induced by NTN1 by phosphorylating its receptor DDC
Integrin alpha-6 (ITGA6, UniProt P23229). Integrin alpha-6/beta-1 is a receptor for laminin on platelets. Integrin alpha-6/beta-4 is a receptor for laminin in epithelial cells and it plays a critical structural role in the hemidesmosome.
Integrin beta-4 (ITGB4, UniProt P16144). Integrin alpha-6/beta-4 is a receptor for laminin. Plays a critical structural role in the hemidesmosome of epithelial cells. Is required for the regulation of keratinocyte polarity and motility.